Relations of Homo sapiens CGB8 in Comparative Toxicogenomics Database, through Pathway Commons (part 2 of 2)
Pathway Commons computed the links between genes from records about chemicals. Many just mean that two genes share a chemical or a treatment in the cited papers.

CGB8 changes the state of IL1RN [PMID 8263139, 16934544, 18191855, 19368227, 20130263, 22429990 and 2 more]; IL6 [PMID 8263139, 12538720, 15528032, 15983630, 16085667, 16134523 and 25 more]; ILK [PMID 8263139, 18191855, 19368227, 20130263, 22429990, 22461451 and 3 more]; INF2 [PMID 8263139, 18191855, 19368227, 20130263, 22429990, 22461451 and 2 more]; INHBA [PMID 8263139, 16085667, 17636213, 18191855, 18832102, 19368227 and 16 more]; IRS1 [PMID 8263139, 18191855, 19368227, 19435893, 20130263, 22429990 and 2 more]; ITGB3BP [PMID 8263139, 18191855, 19368227, 20130263, 22429990, 22461451 and 2 more]; JMJD1C [PMID 8263139, 18191855, 19368227, 20130263, 22429990, 22461451 and 2 more]; JPT2 [PMID 8263139, 18191855, 19368227, 20130263, 22429990, 22461451 and 2 more]; JUN [PMID 8263139, 17088408, 17395694, 18191855, 19368227, 20130263 and 3 more]; JUND [PMID 8263139, 18191855, 19368227, 20130263, 22429990, 22461451 and 2 more]; KARS1 [PMID 8263139, 18191855, 19368227, 20130263, 22429990, 22461451 and 2 more]; KAT2B [PMID 8263139, 18191855, 19368227, 20130263, 22429990, 22461451 and 2 more]; KAT5 [PMID 8263139, 18191855, 19368227, 20130263, 22429990, 22461451 and 3 more]; KHDRBS2 [PMID 8263139, 18191855, 19368227, 20130263, 22429990, 22461451 and 2 more]; KLK3 [PMID 8263139, 9231780, 15950459, 16648561, 16951154, 18191855 and 11 more]; KLRC1 [PMID 8263139, 17962382, 18191855, 19368227, 20130263, 22429990 and 2 more]; KLRC3 [PMID 8263139, 17395694, 18191855, 19368227, 20130263, 22429990 and 2 more]; KMT2B [PMID 8263139, 18191855, 19368227, 20130263, 22429990, 22461451 and 2 more]; KMT2C [PMID 8263139, 18191855, 19368227, 20130263, 22429990, 22461451 and 4 more]; KMT2D [PMID 8263139, 18191855, 19368227, 20130263, 22429990, 22461451 and 3 more]; KRT19 [PMID 8263139, 18191855, 19368227, 20130263, 20160136, 22429990 and 2 more]; KRT28 [PMID 8263139, 18191855, 19368227, 20130263, 22429990, 22461451 and 2 more]; KRT33B [PMID 8263139, 18191855, 19368227, 20130263, 22429990, 22461451 and 2 more]; L1CAM-AS1 [PMID 8263139, 18191855, 19368227, 20130263, 22429990, 22461451 and 2 more].
CGB8 changes the state of LCN2 [PMID 8263139, 18191855, 19368227, 19698761, 20130263, 22429990 and 2 more]; LCOR [PMID 8263139, 18191855, 19368227, 20130263, 22429990, 22461451 and 4 more]; LEP [PMID 16048798, 16085667, 18191855, 18832102, 19368227, 19541795 and 12 more]; LHB [PMID 909588, 2544411, 2685008, 3299987, 7589908, 7655650 and 17 more]; LHX4 [PMID 8263139, 18191855, 19368227, 20130263, 22429990, 22461451 and 2 more]; LLGL2 [PMID 8263139, 17962382, 18191855, 19368227, 20130263, 22429990 and 2 more]; LMNB2 [PMID 8263139, 18191855, 19368227, 20130263, 22429990, 22461451 and 2 more]; LRRFIP1 [PMID 8263139, 18191855, 19368227, 20130263, 22429990, 22461451 and 2 more]; MAGOH [PMID 8263139, 18191855, 19368227, 20130263, 22429990, 22461451 and 2 more]; MAK [PMID 8263139, 16951154]; MAP4K3 [PMID 8263139, 18191855, 19368227, 20130263, 22429990, 22461451 and 2 more]; MBD2 [PMID 8263139, 18191855, 19368227, 20130263, 20631324, 22429990 and 3 more]; MED1 [PMID 8263139, 15650019, 18191855, 19368227, 20130263, 22429990 and 4 more]; MED25 [PMID 8263139, 18191855, 19368227, 20130263, 22429990, 22461451 and 2 more]; MEN1 [PMID 8263139, 18191855, 19368227, 20130263, 22429990, 22461451 and 2 more]; MGMT [PMID 8263139, 18191855, 19368227, 20130263, 22429990, 22461451 and 2 more]; MIR34B [PMID 8263139, 18191855, 19368227, 20130263, 22113133, 22429990 and 2 more]; MMP1 [PMID 8263139, 17157789, 18191855, 19368227, 20130263, 22429990 and 2 more]; MMP2 [PMID 8263139, 18191855, 19368227, 20130263, 22429990, 22461451 and 2 more]; MMP3 [PMID 8263139, 16009159, 16085667, 18191855, 18832102, 19368227 and 13 more]; MMP7 [PMID 8263139, 16009159, 16085667, 18191855, 18832102, 19368227 and 13 more]; MMP9 [PMID 8263139, 18191855, 19368227, 20130263, 20951759, 22429990 and 2 more]; MT-ATP6 [PMID 8263139, 18191855, 19368227, 20130263, 21034808, 22429990 and 2 more]; MTA1 [PMID 8263139, 18191855, 19368227, 20130263, 22429990, 22461451 and 2 more]; MYC [PMID 8263139, 17157789, 18191855, 19368227, 19698761, 20130263 and 5 more].
CGB8 changes the state of MYH10 [PMID 8263139, 16901965, 18191855, 19368227, 20130263, 22429990 and 2 more]; N4BP3 [PMID 8263139, 18191855, 19368227, 20130263, 22429990, 22461451 and 2 more]; NCOA1 [PMID 8263139, 10964929, 15236964, 15650019, 16085667, 16489025 and 30 more]; NCOA2 [PMID 8263139, 10964929, 15084758, 16648561, 17395694, 17872375 and 14 more]; NCOA3 [PMID 8263139, 17157789, 17395694, 17872375, 17910454, 18191855 and 16 more]; NCOA6 [PMID 8263139, 18191855, 19368227, 20130263, 22429990, 22461451 and 4 more]; NCOR1 [PMID 8263139, 16648561, 17157789, 17872375, 18191855, 19368227 and 10 more]; NCOR2 [PMID 8263139, 16648561, 18191855, 19368227, 19698761, 20130263 and 3 more]; NDUFS3 [PMID 8263139, 18191855, 19368227, 20130263, 22429990, 22461451 and 2 more]; NELFB [PMID 8263139, 18191855, 19368227, 20130263, 22429990, 22461451 and 4 more]; NEMF [PMID 8263139, 18191855, 19368227, 20130263, 22429990, 22461451 and 2 more]; NFKB1 [PMID 8263139, 10614622, 18191855, 19368227, 20130263, 22429990 and 2 more]; NFKBIB [PMID 8263139, 18191855, 19368227, 20130263, 22429990, 22461451 and 3 more]; NKD1 [PMID 8263139, 17962382, 18191855, 19368227, 20130263, 22429990 and 2 more]; NMNAT1 [PMID 8263139, 18191855, 19368227, 20130263, 22429990, 22461451 and 2 more]; NOTCH1 [PMID 8263139, 18191855, 19368227, 19838210, 20130263, 22429990 and 2 more]; NR0B1 [PMID 8263139, 18191855, 19368227, 20130263, 22429990, 22461451 and 3 more]; NR0B2 [PMID 8263139, 18191855, 19368227, 20130263, 22429990, 22461451 and 3 more]; NR1I2 [PMID 8263139, 14613717, 15650019, 16054614, 16085667, 18191855 and 18 more]; NR1I3 [PMID 8263139, 16085667, 18191855, 18832102, 19368227, 19541795 and 13 more]; NR3C1 [PMID 8263139, 16085667, 16507850, 17509631, 18060946, 18191855 and 16 more]; NR3C2 [PMID 2544411, 7589908, 7655650, 8263139, 11559018, 12207160 and 6 more]; NRBF2 [PMID 8263139, 18191855, 19368227, 20130263, 22429990, 22461451 and 2 more]; NRIP1 [PMID 8263139, 18191855, 19368227, 20130263, 22071320, 22429990 and 6 more]; NSD1 [PMID 8263139, 18191855, 19368227, 20130263, 22429990, 22461451 and 3 more].
CGB8 changes the state of NTPCR [PMID 8263139, 18191855, 19368227, 20130263, 22429990, 22461451 and 2 more]; ORM1 [PMID 8946472, 16085667, 16901474, 18191855, 18832102, 19368227 and 13 more]; ORM2 [PMID 8946472, 16085667, 18191855, 18832102, 19368227, 19541795 and 12 more]; P2RX4 [PMID 8263139, 18191855, 19368227, 20130263, 22429990, 22461451 and 2 more]; PABPN1 [PMID 8263139, 18191855, 19368227, 20130263, 22429990, 22461451 and 2 more]; PAK6 [PMID 8263139, 18191855, 19368227, 20130263, 22429990, 22461451 and 3 more]; PAPSS1 [PMID 8263139, 18191855, 19368227, 20130263, 22429990, 22461451 and 2 more]; PARP1 [PMID 8263139, 18191855, 19368227, 20130263, 21732360, 21990073 and 3 more]; PCK1 [PMID 8263139, 16085667, 18191855, 18832102, 19368227, 19541795 and 13 more]; PDE4B [PMID 16293762, 20667998, 22461451, 23347875]; PDGFA [PMID 8263139, 15866426, 18191855, 19368227, 20130263, 22429990 and 2 more]; PDGFB [PMID 8263139, 15866426, 18191855, 19368227, 20130263, 22429990 and 2 more]; PDK3 [PMID 8263139, 18191855, 19368227, 20130263, 22429990, 22461451 and 2 more]; PELP1 [PMID 8263139, 15466214, 18191855, 19368227, 20130263, 22429990 and 5 more]; PGAM4 [PMID 8263139, 18191855, 19368227, 20130263, 22429990, 22461451 and 2 more]; PGR [PMID 1544902, 2544411, 4375319, 7414049, 7589908, 7655650 and 35 more]; PHB1 [PMID 8263139, 18487222]; PHB2 [PMID 8263139, 18191855, 18997820, 19368227, 20130263, 22429990 and 2 more]; PIAS1 [PMID 8263139, 15666801, 18191855, 19368227, 20130263, 22429990 and 2 more]; PLAT [PMID 3119194, 8263139, 18191855, 19368227, 20130263, 22429990 and 2 more]; PLEKHG3 [PMID 8263139, 18191855, 19368227, 20130263, 22429990, 22461451 and 2 more]; PNRC1 [PMID 8263139, 18191855, 19368227, 20130263, 22429990, 22461451 and 3 more]; PNRC2 [PMID 8263139, 18191855, 19368227, 20130263, 22429990, 22461451 and 2 more]; POLR2A [PMID 8263139, 18191855, 19368227, 20130263, 22429990, 22461451 and 3 more]; POU5F1 [PMID 8263139, 18191855, 19368227, 20130263, 22132214, 22429990 and 3 more].
CGB8 changes the state of PPARA [PMID 8263139, 18191855, 19368227, 20130263, 22429990, 22461451 and 2 more]; PPARGC1A [PMID 8263139, 18191855, 19368227, 20130263, 22429990, 22461451 and 3 more]; PPARGC1B [PMID 8263139, 18191855, 19368227, 20130263, 22429990, 22461451 and 2 more]; PPRC1 [PMID 8263139, 18191855, 19368227, 20130263, 22429990, 22461451 and 4 more]; PRAME [PMID 8263139, 18191855, 19368227, 20130263, 22429990, 22461451 and 4 more]; PRKCE [PMID 8263139, 18191855, 19368227, 20130263, 22429990, 22461451 and 2 more]; PRL [PMID 3141044, 8263139, 9112368, 10652244, 12030773, 15811834 and 33 more]; PROX1 [PMID 8263139, 18191855, 19368227, 20130263, 22429990, 22461451 and 3 more]; PSME3 [PMID 8263139, 18191855, 19368227, 20130263, 22429990, 22461451 and 2 more]; PTGDR [PMID 9579725, 18555068, 27636113]; PTGER2 [PMID 18555068, 27636113]; PTGS2 [PMID 8263139, 17872375, 18191855, 19368227, 20130263, 22429990 and 2 more]; PTHLH [PMID 8263139, 9790998, 18191855, 19368227, 20130263, 22429990 and 2 more]; PTK2 [PMID 8263139, 9860891, 11335189, 11583108, 11875334, 12387416 and 73 more]; PUF60 [PMID 8263139, 18191855, 19368227, 20130263, 22429990, 22461451 and 2 more]; RABEP1 [PMID 8263139, 18191855, 19368227, 20130263, 22429990, 22461451 and 2 more]; RAP1B [PMID 20667998, 21693435, 22461451, 23347875]; RB1 [PMID 8263139, 18191855, 19368227, 20130263, 22429990, 22461451 and 2 more]; RBBP7 [PMID 8263139, 18191855, 19368227, 20130263, 22429990, 22461451 and 2 more]; RBL2 [PMID 8263139, 18191855, 19368227, 20130263, 22429990, 22461451 and 2 more]; RCOR1 [PMID 8263139, 18191855, 19368227, 20130263, 22429990, 22461451 and 2 more]; RELA [PMID 8263139, 10614622, 18191855, 19368227, 20130263, 22429990 and 3 more]; RFFL [PMID 8263139, 18191855, 19368227, 20130263, 22429990, 22461451 and 2 more]; RORA [PMID 8263139, 18191855, 19368227, 20130263, 21359227, 22429990 and 2 more]; SCAND1 [PMID 8263139, 18191855, 19368227, 20130263, 22429990, 22461451 and 2 more].
CGB8 changes the state of SCGB2A1 [PMID 8263139, 16020486]; SEMG1 [PMID 8263139, 18191855, 19368227, 20130263, 22429990, 22461451 and 2 more]; SERPINB9 [PMID 8263139, 14617632, 18191855, 19368227, 20130263, 22429990 and 2 more]; SF1 [PMID 8263139, 18191855, 19368227, 20130263, 22429990, 22461451 and 2 more]; SHBG [PMID 2544411, 7589908, 7655650, 8263139, 11559018, 12207160 and 23 more]; SHC1 [PMID 8263139, 16024245, 18191855, 19368227, 20130263, 22429990 and 3 more]; SIN3A [PMID 8263139, 18191855, 19368227, 19620290, 20130263, 22429990 and 2 more]; SIRT1 [PMID 8263139, 18191855, 19368227, 20130263, 22429990, 22461451 and 2 more]; SIRT2 [PMID 8263139, 18191855, 19368227, 20130263, 22429990, 22461451 and 2 more]; SLC25A1 [PMID 8263139, 18191855, 19368227, 20130263, 22429990, 22461451 and 2 more]; SLC30A9 [PMID 8263139, 18191855, 19368227, 20130263, 22429990, 22461451 and 3 more]; SLC39A9 [PMID 2544411, 7589908, 7655650, 8263139, 11559018, 12207160 and 6 more]; SMARCA2 [PMID 8263139, 18487222]; SMARCA4 [PMID 8263139, 18487222]; SMC4 [PMID 8263139, 18191855, 19368227, 20130263, 22429990, 22461451 and 2 more]; SMPDL3B [PMID 8263139, 18191855, 19368227, 20130263, 22429990, 22461451 and 2 more]; SMYD1 [PMID 8263139, 18191855, 19368227, 20130263, 22429990, 22461451 and 2 more]; SNRPF [PMID 8263139, 18191855, 19368227, 20130263, 22429990, 22461451 and 2 more]; SOCS3 [PMID 8263139, 16055089, 18191855, 19368227, 20130263, 22429990 and 2 more]; SORBS1 [PMID 8263139, 18191855, 19368227, 20130263, 22429990, 22461451 and 2 more]; SP1 [PMID 8263139, 16675542, 17088408, 18191855, 19368227, 20130263 and 4 more]; SPAG1 [PMID 8263139, 18191855, 19368227, 20130263, 22429990, 22461451 and 2 more]; SPATA13 [PMID 8263139, 17962382, 18191855, 19368227, 20130263, 22429990 and 2 more]; SPTB [PMID 8263139, 18191855, 19368227, 20130263, 22429990, 22461451 and 2 more]; SRA1 [PMID 8263139, 18191855, 19368227, 20130263, 22429990, 22461451 and 2 more].
CGB8 changes the state of SRC [PMID 8263139, 15466214, 18191855, 19368227, 20130263, 22429990 and 3 more]; SRPRB [PMID 8263139, 18191855, 19368227, 20130263, 22429990, 22461451 and 2 more]; STUB1 [PMID 8263139, 16037132, 18191855, 19368227, 20130263, 22429990 and 2 more]; SULT1E1 [PMID 8263139, 18191855, 19368227, 20130263, 22429990, 22461451 and 2 more]; TFF1 [PMID 8168101, 8263139, 14617632, 16972788, 17157789, 17872378 and 18 more]; TFF2 [PMID 8263139, 18191855, 19368227, 20130263, 20696891, 22429990 and 2 more]; TGFB1 [PMID 8263139, 16085667, 16403803, 18191855, 18832102, 19368227 and 13 more]; TGFB1I1 [PMID 8263139, 18191855, 19368227, 20130263, 22429990, 22461451 and 2 more]; THEM6 [PMID 8263139, 18191855, 19368227, 20130263, 22429990, 22461451 and 2 more]; THRAP3 [PMID 8263139, 18191855, 19368227, 20130263, 22429990, 22461451 and 2 more]; THRB [PMID 8263139, 33049310]; TMEM121B [PMID 8263139, 17962382, 18191855, 19368227, 20130263, 20404318 and 3 more]; TMEM205 [PMID 8263139, 18191855, 19368227, 20130263, 22429990, 22461451 and 2 more]; TMPRSS2 [PMID 8263139, 19541795, 20601956, 20667998, 21427060, 22258452]; TNF [PMID 2544411, 7589908, 7655650, 8263139, 11559018, 12207160 and 12 more]; TOMM70 [PMID 8263139, 18191855, 19368227, 20130263, 22429990, 22461451 and 2 more]; TP53 [PMID 8263139, 18191855, 19368227, 20130263, 22113133, 22429990 and 2 more]; TRAF6 [PMID 2544411, 7589908, 7655650, 8263139, 11559018, 12207160 and 10 more]; TRERF1 [PMID 8263139, 18191855, 19368227, 20130263, 22429990, 22461451 and 2 more]; TRIM2 [PMID 8263139, 18191855, 19368227, 20130263, 22429990, 22461451 and 2 more]; TRIM24 [PMID 8263139, 18191855, 19368227, 20130263, 22429990, 22461451 and 2 more]; TRIP4 [PMID 8263139, 18191855, 19368227, 20130263, 22429990, 22461451 and 2 more]; TRRAP [PMID 8263139, 18191855, 19368227, 20130263, 22429990, 22461451 and 3 more]; TSC22D3 [PMID 8263139, 18191855, 19368227, 20130263, 22429990, 22461451 and 2 more]; TSFM [PMID 8263139, 18191855, 19368227, 20130263, 22429990, 22461451 and 2 more].
CGB8 changes the state of TSKU [PMID 8263139, 18191855, 19368227, 20130263, 22071320, 22429990 and 2 more]; TTF1 [PMID 8263139, 18191855, 19368227, 19698761, 20130263, 22429990 and 2 more]; TUBB2A [PMID 8263139, 18191855, 19368227, 20130263, 22429990, 22461451 and 2 more]; TXNRD1 [PMID 8263139, 18191855, 19368227, 20130263, 22429990, 22461451 and 4 more]; UBE2I [PMID 8263139, 15666801, 18191855, 19368227, 20130263, 22429990 and 2 more]; UBE3A [PMID 8263139, 18191855, 19368227, 20130263, 22429990, 22461451 and 3 more]; VDR [PMID 8263139, 17088408, 18191855, 19368227, 20130263, 22429990 and 2 more]; VEGFA [PMID 8263139, 16085667, 16888808, 17289903, 18191855, 18252963 and 17 more]; VIM [PMID 8263139, 18191855, 19368227, 20130263, 22429990, 22461451 and 2 more]; WIPI1 [PMID 8263139, 18191855, 19368227, 20130263, 22429990, 22461451 and 3 more]; WWC1 [PMID 8263139, 18191855, 19368227, 20130263, 22429990, 22461451 and 2 more]; XBP1 [PMID 8263139, 18191855, 19368227, 20068169, 20130263, 22429990 and 3 more]; ZNHIT3 [PMID 8263139, 18191855, 19368227, 20130263, 22429990, 22461451 and 3 more].
CGB8 controls consumption of androgen [PMID 22429990]; estrone [PMID 22429990].
CGB8 controls expression of ABCC3 [PMID 19955106]; AHNAK2 [PMID 19955106]; CYP11A1 [PMID 23347875, 26049154]; CYP17A1; DKK1 [PMID 19955106]; DKK2 [PMID 19955106]; HIF1A [PMID 18591213]; HSD17B13; HSD3B1 [PMID 26049154]; MUC16 [PMID 19955106]; SFRP4 [PMID 19955106]; STAR [PMID 23347875]; VEGFA [PMID 18591213].
CGB8 controls production of 17beta-estradiol [PMID 8263139, 18191855, 19368227, 20130263, 22429990, 22461451 and 1 more]; 17beta-hydroxy-5alpha-androstan-3-one [PMID 8263139]; 3',5'-cyclic AMP [PMID 20667998, 22461451, 23347875]; androgen [PMID 19541795, 20667998, 21427060]; estrogen [PMID 16085667]; progesterone [PMID 16085667, 18191855, 18832102, 19368227, 19541795, 20130263 and 11 more]; prostaglandin F2alpha [PMID 18555068]; testosterone [PMID 2544411, 7589908, 7655650, 8263139, 11559018, 12207160 and 5 more].
CGB8 has its expression controlled by TGFB1 [PMID 30165855].
CGB8 has its state changed by CXCL8 [PMID 24361490, 28238931]; GNRH1 [PMID 19261682]; HSPA1A [PMID 24361490, 31730894]; LHCGR [PMID 19261682].
CGB8 is affected by (4-chloro-2-methylphenoxy)acetic acid [PMID 19368227]; 1,2,5,6,9,10-hexabromocyclododecane [PMID 23347875]; 17beta-estradiol [PMID 30165855]; 2-(2-amino-3-methoxyphenyl)chromen-4-one [PMID 22875961]; 3-isobutyl-1-methyl-7H-xanthine [PMID 22461451]; Delta(9)-tetrahydrocannabinol [PMID 26070387]; N-[2-(4-bromocinnamylamino)ethyl]isoquinoline-5-sulfonamide [PMID 20667998]; Rosiglitazone [PMID 19497422]; Triptolide [PMID 22592319]; amitraz [PMID 16085667]; atrazine [PMID 19368227, 19541795, 20667998, 22461451]; benzo[a]pyrene [PMID 24361490, 27901495, 35870112]; bezafibrate [PMID 15708366]; bisphenol A [PMID 20214975]; bromodichloromethane [PMID 12970577, 14691210]; chlorpropham [PMID 19368227]; cisplatin [PMID 27392435]; cobalt dichloride [PMID 15708366]; colforsin daropate hydrochloride [PMID 23347875, 24361490]; cyhexatin [PMID 15941851]; diuron [PMID 19368227]; ethylparaben [PMID 37690743]; fentin chloride [PMID 15941851, 19497422]; fentin hydroxide [PMID 15941851]; finasteride [PMID 20437568].
CGB8 is affected by flame retardant [PMID 23347875]; indometacin [PMID 18555068]; lansoprazole [PMID 7589908]; linoleic acid [PMID 15708366]; linuron [PMID 19368227]; manganese(II) chloride [PMID 12699903]; mecoprop [PMID 19368227]; melittin; mono(2-ethylhexyl) phthalate [PMID 22461451]; pentachlorophenol [PMID 19368227]; prochloraz [PMID 22461451]; progesterone [PMID 18591213]; prostaglandin E2 [PMID 18555068]; simazine [PMID 19368227]; testosterone enanthate [PMID 21427060]; tributylstannane [PMID 15941851, 19497422]; triclosan [PMID 22461451]; triphenyl phosphate [PMID 26049154]; tris(2-chloroethyl) phosphate [PMID 26049154]; valproic acid [PMID 29154799]; yohimbine [PMID 16085667].